Hydrogen sulfide biosynthesis in Citrobacter koseri (strain ATCC BAA-895 / CDC 4225-83 / SGSC4696)

Class: Sulfur metabolism

Sub-pathway: sulfite from sulfate
Step 1 of 3: Sulfate adenylyltransferase subunit 2, gene cysD (CKO_04113), UniProt A8ANW6, EC 2.7.7.4
  sulfate + ATP + H(+) = adenosine 5'-phosphosulfate + diphosphate [RHEA:18133]
  Function: With CysN forms the ATP sulfurylase (ATPS) that catalyzes the adenylation of sulfate producing adenosine 5'-phosphosulfate (APS) and diphosphate, the first enzymatic step in sulfur assimilation pathway. APS synthesis involves the formation of a high-energy phosphoric-sulfuric acid anhydride bond driven by GTP hydrolysis by CysN coupled to ATP hydrolysis by CysD.
  Evidence for the pathway: by sequence model
Step 1 of 3: Sulfate adenylyltransferase subunit 1, gene cysN (CKO_04112), UniProt A8ANW5, EC 2.7.7.4
  sulfate + ATP + H(+) = adenosine 5'-phosphosulfate + diphosphate [RHEA:18133]
  Function: With CysD forms the ATP sulfurylase (ATPS) that catalyzes the adenylation of sulfate producing adenosine 5'-phosphosulfate (APS) and diphosphate, the first enzymatic step in sulfur assimilation pathway. APS synthesis involves the formation of a high-energy phosphoric-sulfuric acid anhydride bond driven by GTP hydrolysis by CysN coupled to ATP hydrolysis by CysD.
  Evidence for the pathway: by sequence model
Step 2 of 3: Adenylyl-sulfate kinase, gene cysC (CKO_04111), UniProt A8ANW4, EC 2.7.1.25
  adenosine 5'-phosphosulfate + ATP = 3'-phosphoadenylyl sulfate + ADP + H(+) [RHEA:24152]
  Evidence for the pathway: by sequence model
Step 3 of 3: Phosphoadenosine 5'-phosphosulfate reductase, gene cysH (CKO_04116), UniProt A8ANW8, EC 1.8.4.8
  [thioredoxin]-disulfide + sulfite + adenosine 3',5'-bisphosphate + 2 H(+) = [thioredoxin]-dithiol + 3'-phosphoadenylyl sulfate [RHEA:11724]
  Location: Cytoplasm
  Function: Catalyzes the formation of sulfite from phosphoadenosine 5'-phosphosulfate (PAPS) using thioredoxin as an electron donor.
  Evidence for the pathway: by sequence model

Sub-pathway: hydrogen sulfide from sulfite (NADPH route)
Step 1 of 1: Sulfite reductase [NADPH] hemoprotein beta-component, gene cysI (CKO_04117), UniProt A8ANX0, EC 1.8.1.2
  hydrogen sulfide + 3 NADP(+) + 3 H2O = sulfite + 3 NADPH + 4 H(+) [RHEA:13801]
  Cofactors: siroheme, [4Fe-4S] cluster
  Function: Component of the sulfite reductase complex that catalyzes the 6-electron reduction of sulfite to sulfide. This is one of several activities required for the biosynthesis of L-cysteine from sulfate.
  Evidence for the pathway: by sequence model
Step 1 of 1: Sulfite reductase [NADPH] flavoprotein alpha-component, gene cysJ (CKO_04119), UniProt A8ANX1, EC 1.8.1.2
  hydrogen sulfide + 3 NADP(+) + 3 H2O = sulfite + 3 NADPH + 4 H(+) [RHEA:13801]
  Cofactors: FAD, FMN
  Evidence for the pathway: by sequence model
